Pathway figure: Pharmacological and Immunological Targeting of Tumor Mesenchymalization
Paper: Pharmacological and Immunological Targeting of Tumor Mesenchymalization. Justin M. David, et al. Pharmacol Ther. ;170:212-225. PMC5274580, Figure 2

Caption: Selected agents used for signaling pathway inhibition or for targeting mesenchymalized carcinoma cells via direct or immune-mediated killing.
